C2ORF49: pathway-derived functional interactions
Reactome functional interaction network. Organism: Homo sapiens.

- C2ORF49 is functionally linked, without direction, to [same complex] DDX1, FAM98B, RTCB, RTRAF, ZBTB8OS.